# ICAM signalling
Organism: Mus musculus
Source: CellChatDB v2

Ligand -> receptor pairs (+ joins subunits):
Icam1 -> Itgax+Itgb2 (cell-cell contact; PMID 16252253)
Icam1 -> Itgal+Itgb2 (cell-cell contact; KEGG: mmu04514)
Icam2 -> Itgal+Itgb2 (cell-cell contact; KEGG: mmu04514)
Icam1 -> Itgam+Itgb2 (cell-cell contact; KEGG: mmu04514)
Icam2 -> Itgam+Itgb2 (cell-cell contact; KEGG: mmu04514)
Icam1 -> Itgal+Itgb2l (cell-cell contact; KEGG: mmu04514)
Icam2 -> Itgal+Itgb2l (cell-cell contact; KEGG: mmu04514)
Icam1 -> Itgam+Itgb2l (cell-cell contact; KEGG: mmu04514)
Icam2 -> Itgam+Itgb2l (cell-cell contact; KEGG: mmu04514)
Icam1 -> Itgal (cell-cell contact; PMID 23602662)
Icam1 -> Spn (cell-cell contact; PMID 1683685)
Icam5 -> Cd209a (cell-cell contact; PMID 15795245)
Icam5 -> Cd209f (cell-cell contact; PMID 15795245)

Ligand-side genes: Icam1 (Intercellular adhesion molecule 1); Icam2 (Intercellular adhesion molecule 2); Icam5 (Intercellular adhesion molecule 5)
Receptor genes: Cd209a (CD209 antigen-like protein A); Cd209f; Itgal (Integrin alpha-L); Itgam (Integrin alpha-M); Itgax (Integrin alpha-X); Itgb2 (Integrin beta-2); Itgb2l (Integrin beta-2-like protein); Spn (Leukosialin)